Reaction: NADH + 2 H(+) + 5-aminopentanoate = 5-aminopentanal + NAD(+) + H2O
Mass and charge balanced.
Compounds:
- NADH (MNXM10; chebi:57945), C21H27N7O14P2, charge -2, SMILES NC(=O)C1=CN([C@@H]2O[C@H](COP(=O)([O-])OP(=O)([O-])OC[C@H]3O[C@@H](N4C=NC5=C4N=CN=C5N)[C@H](O)[C@@H]3O)[C@@H](O)[C@H]2O)C=CC1
- H(+) (MNXM1; mnx:PROTON), H, charge 1, SMILES [H+]
- 5-aminopentanoate (MNXM792; chebi:356010), C5H11NO2, charge 0, SMILES [NH3+]CCCCC(=O)[O-]
- 5-aminopentanal (MNXM5010; chebi:144896), C5H12NO, charge 1, SMILES [NH3+]CCCCC=O
- NAD(+) (MNXM8; chebi:57540), C21H26N7O14P2, charge -1, SMILES NC(=O)C1=CC=C[N+]([C@@H]2O[C@H](COP(=O)([O-])OP(=O)([O-])OC[C@H]3O[C@@H](N4C=NC5=C4N=CN=C5N)[C@H](O)[C@@H]3O)[C@@H](O)[C@H]2O)=C1
- H2O (WATER; mnx:WATER), H2O, charge 0, SMILES [H]O[H]

The same reaction in each source database:
- KEGG: 5-Aminopentanal + NAD+ + H2O <=> 5-Aminopentanoate + NADH + H+
- MetaCyc: 5-aminopentanal + NAD+ + H2O => 5-aminopentanoate + NADH + 2 H+
- Rhea: 5-aminopentanal + NAD(+) + H2O = 5-aminopentanoate + NADH + 2 H(+)
- SABIO-RK: NAD+ + H2O + 5-Aminopentanal = NADH + H+ + 5-Aminopentanoate

Names: 5-aminopentanal:NAD+ 1-oxidoreductase; aminobutyraldehyde dehydrogenase; aldehyde dehydrogenase (NAD(+))
EC numbers: 1.2.1.19 (aminobutyraldehyde dehydrogenase); 1.2.1.3 (aldehyde dehydrogenase (NAD(+)))
Source identifiers: KEGG R12215, MetaCyc RXN0-7318, Rhea 61632, SABIO-RK 13011
MetaNetX MNXR131676
